Pathway: glycine biosynthesis
Organism: Mycoplasmoides gallisepticum (strain R(low / passage 15 / clone 2)) (Mycoplasma gallisepticum)

Class: Amino-acid biosynthesis

Sub-pathway: glycine from L-serine
Step 1 of 1: Serine hydroxymethyltransferase, gene glyA (MYCGA2900), UniProt Q7NBH8, EC 2.1.2.1
  (6R)-5,10-methylene-5,6,7,8-tetrahydrofolate + glycine + H2O = (6S)-5,6,7,8-tetrahydrofolate + L-serine [RHEA:15481]
  Cofactors: pyridoxal 5'-phosphate
  Location: Cytoplasm
  Function: Catalyzes the reversible interconversion of serine and glycine with tetrahydrofolate (THF) serving as the one-carbon carrier. This reaction serves as the major source of one-carbon groups required for the biosynthesis of purines, thymidylate, methionine, and other important biomolecules. Also exhibits THF-independent aldolase activity toward beta-hydroxyamino acids, producing glycine and aldehydes, via a retro-aldol mechanism.
  Evidence for the pathway: by sequence model
